L-ascorbate:ferricytochrome-b5 oxidoreductase
KEGG reaction R03147

Equation:
Ferricytochrome b5 + Ascorbate <=> Monodehydroascorbate + Ferrocytochrome b5 + H+

Compounds:
* Ascorbate (C00072, C6H8O6)
* H+ (C00080, H)
* Ferricytochrome b5 (C00996)
* Ferrocytochrome b5 (C00999)
* Monodehydroascorbate (C01041, C6H7O6)
